cis-2'-Carboxybenzalpyruvate (cpd14870) in ModelSEED biochemistry

formula C11H6O5, charge -2, mass 218.0; SMILES O=C([O-])C(=O)/C=C\c1ccccc1C(=O)[O-]; InChIKey APKXMKWCGDBYNV-WAYWQWQTSA-L

Synonyms: (3Z)-4-(2-Carboxyphenyl)-2-oxobut-3-enoate; 2-[(1Z)-3-carboxylato-3-oxoprop-1-en-1-yl]benzoate

KEGG C16149; ChEBI 58794

Formed in:
- O2 + 1-Hydroxy-2-naphthoate => H+ + cis-2'-Carboxybenzalpyruvate (rxn07472, EC 1.13.11.38)
Consumed in:
- H2O + cis-2'-Carboxybenzalpyruvate <=> Pyruvate + o-Formylbenzoic acid (rxn07527, EC 4.1.2.34)